LINC01106 (Homo sapiens): relations recorded in Comparative Toxicogenomics Database

LINC01106 is affected by Lactic Acid [PMID 30851411].